Left side:
- N-acetyl-D-muramoyl-L-alanyl-D-isoglutamine [N-acetyl-D-muramoyl-L-alanyl-D-isoglutamine(1−)] (outside): CHEBI:155830; formula C19H31N4O11, charge -1; SMILES CC(=O)N[C@H]1C(O)O[C@H](CO)[C@@H](O)[C@@H]1O[C@H](C)C(=O)N[C@@H](C)C(=O)N[C@H](CCC(=O)[O-])C(N)=O
- n x H(+) [hydron] (outside): CHEBI:15378; formula H, charge 1; SMILES [H+]
Right side:
- N-acetyl-D-muramoyl-L-alanyl-D-isoglutamine [N-acetyl-D-muramoyl-L-alanyl-D-isoglutamine(1−)] (inside): CHEBI:155830; formula C19H31N4O11, charge -1; SMILES CC(=O)N[C@H]1C(O)O[C@H](CO)[C@@H](O)[C@@H]1O[C@H](C)C(=O)N[C@@H](C)C(=O)N[C@H](CCC(=O)[O-])C(N)=O
- n x H(+) [hydron] (inside): CHEBI:15378; formula H, charge 1; SMILES [H+]
Reaction SMILES (left to right): CC(=O)N[C@H]1C(O)O[C@H](CO)[C@@H](O)[C@@H]1O[C@H](C)C(=O)N[C@@H](C)C(=O)N[C@H](CCC(=O)[O-])C(N)=O.[H+].[H+].[H+].[H+].[H+]>>CC(=O)N[C@H]1C(O)O[C@H](CO)[C@@H](O)[C@@H]1O[C@H](C)C(=O)N[C@@H](C)C(=O)N[C@H](CCC(=O)[O-])C(N)=O.[H+].[H+].[H+].[H+].[H+]
Status: approved, transport across a membrane, chemically balanced.

Enzymes curated in Swiss-Prot (16 proteins, 7 organisms):
- Homo sapiens (Human): SLC46A3, Lysosomal proton-coupled steroid conjugate and bile acid symporter SLC46A3 (Q7Z3Q1; physiological direction left-to-right; by similarity); SLC15A3, Solute carrier family 15 member 3 (Q8IY34; physiological direction left-to-right; by similarity); SLC15A4, Solute carrier family 15 member 4 (Q8N697; physiological direction left-to-right; experimental; PMID:29224352); SLC46A2, Solute carrier family 46 member 2 (Q9BY10; physiological direction left-to-right; experimental; PMID:28539433)
- Mus musculus (Mouse): Slc15a3, Solute carrier family 15 member 3 (Q8BPX9; physiological direction left-to-right; experimental; PMID:24695226); Slc46a2, Solute carrier family 46 member 2 (Q8CA03; physiological direction left-to-right; experimental; PMID:28539433); Slc15a4, Solute carrier family 15 member 4 (Q91W98; physiological direction left-to-right; experimental; PMID:29784761); Slc46a3, Lysosomal proton-coupled steroid conjugate and bile acid symporter SLC46A3 (Q9DC26; physiological direction left-to-right; experimental; PMID:28539433, PMID:37116499)
- Bos taurus (Bovine): SLC46A3, Lysosomal proton-coupled steroid conjugate and bile acid symporter SLC46A3 (A5D7V7; physiological direction left-to-right; by similarity); SLC15A4, Solute carrier family 15 member 4 (A6QQL0; physiological direction left-to-right; by similarity)
- Canis lupus familiaris (Dog) (Canis familiaris): SLC46A2, Solute carrier family 46 member 2 (Q866G7; physiological direction left-to-right; by similarity)
- Pongo abelii (Sumatran orangutan) (Pongo pygmaeus abelii): SLC46A3, Lysosomal proton-coupled steroid conjugate and bile acid symporter SLC46A3 (Q5RBM3; physiological direction left-to-right; by similarity)
- Rattus norvegicus (Rat): Slc15a4, Solute carrier family 15 member 4 (O09014; physiological direction left-to-right; by similarity); Slc46a3, Lysosomal proton-coupled steroid conjugate and bile acid symporter SLC46A3 (Q5BK75; physiological direction left-to-right; by similarity); Slc15a3, Solute carrier family 15 member 3 (Q924V4; physiological direction left-to-right; by similarity)
- Xenopus laevis (African clawed frog): slc15a4, Solute carrier family 15 member 4 (Q68F72; physiological direction left-to-right; by similarity)

Literature: PMID:29784761, PMID:24695226, PMID:29224352, PMID:28539433

These participants make up RHEA:76371: N-acetyl-D-muramoyl-L-alanyl-D-isoglutamine(out) + n H(+)(out) = N-acetyl-D-muramoyl-L-alanyl-D-isoglutamine(in) + n H(+)(in)
General form of 2 reaction(s):
- N-acetyl-D-muramoyl-L-alanyl-D-isoglutamine(out) + 2 H(+)(out) = N-acetyl-D-muramoyl-L-alanyl-D-isoglutamine(in) + 2 H(+)(in) (RHEA:64408)
- N-acetyl-D-muramoyl-L-alanyl-D-isoglutamine(out) + 3 H(+)(out) = N-acetyl-D-muramoyl-L-alanyl-D-isoglutamine(in) + 3 H(+)(in) (RHEA:76375)
